Possible Homo sapiens genes, matched automatically to the figure's text: LOX, MT-CO1, LTB

Caption: Eicosanoid synthesis pathways: Arachidonic acid is a polyunsaturated fatty acid that is released from the cellular membranes by cytoplasmatic phospholipase A2 (PLA2). Free arachidonic acid can be metabolized to eicosanoids through two major pathways: the cyclooxygenase (COX) and the lipooxygenase (LOX). The COX-1 (constitutive form) pathway results in the synthesis of prostaglandins and thromboxanes, which are important for physiological functions. The COX-2 (inducible form) pathway plays a crucial rule in the production and release of inflammatory prostaglandins. Similarly, the LOX pathway leads to the synthesis of leukotrienes and hydroxyeicosatetraenoic acid (HETE) that contribute to the inflammatory process. Different studies have associated the flavonoid anti-inflammatory effect with a suppression of these pathways.
Paper: Flavonoids in Inflammatory Bowel Disease: A Review. Teresa Vezza, et al. Nutrients. 2016 Apr;8(4):211. PMC4848680, F4
Pathway figure: Eicosanoid synthesis pathways: Arachidonic acid is a polyunsaturated fatty acid that is released from the cellular membranes by cytoplasmatic phospholipase A2 (PLA2)
